A biochemical reaction

[Equation]
L-Dopachrome <=> 5,6-Dihydroxyindole-2-carboxylate

[Compounds]
* L-Dopachrome (C01693, C9H7NO4)
* 5,6-Dihydroxyindole-2-carboxylate (C04185, C9H7NO4)

[Substrate-product pairs]
* L-Dopachrome / 5,6-Dihydroxyindole-2-carboxylate (RC00971)

[Pathways]
* Tyrosine metabolism (map00350)
* Metabolic pathways (map01100)

This reaction is L-dopachrome delta7-delta2-isomerase.
KEGG reaction R03673

[Enzymes]
* L-dopachrome isomerase (EC 5.3.3.12)

[Orthologs]
* dopachrome tautomerase (DCT, K01827): human DCT
* dopachrome tautomerase (DCE, K22203)

[Cross-references]
* RHEA: 13044
